Prefoldin subunits
Organism: Homo sapiens
Source: HGNC, mainclass

Members (8):
1. PFDN1, PFDN2, PFDN4, PFDN5, PFDN6, URI1, UXT, VBP1